Class: enzyme

Members:
- ribonucleotide reductase catalytic subunit M1: RRM1 (ribonucleotide reductase catalytic subunit M1)
- ribonucleotide reductase regulatory subunit M2: RRM2 (ribonucleotide reductase regulatory subunit M2)
- ribonucleotide reductase regulatory TP53 inducible subunit M2B: RRM2B (ribonucleotide reductase regulatory TP53 inducible subunit M2B)

Target family: Ribonucleoside-diphosphate reductases